Tepotinib
KEGG drug group DG03087

## Class
  Antineoplastic
  DG01918  Tyrosine kinase inhibitor
  DG01917  Receptor tyrosine kinase inhibitor
  Metabolizing enzyme substrate
  DG02918  CYP2C8 substrate
  DG01633  CYP3A/CYP3A4 substrate
  DG02913  CYP3A4 substrate

## Members
  D11717  Tepotinib (USAN/INN)
  D11073  Tepotinib hydrochloride (USAN); Tepotinib hydrochloride hydrate (JAN)  <JP/US>

## Comment
  ATC code: L01EP02
